Linolenic Acids
Mus musculus, Comparative Toxicogenomics Database, MeSH D008042

Interactions in context:
- Linolenic Acids inhibits the reaction [Capsaicin results in increased activity of TRPV1 protein] (PMID 17038422)

Effects on cell and tissue processes:
- [Cadmium affects lipid metabolic process] which results in decreased abundance of Linolenic Acids, in Kidney (PMID 39842396)
- [imidacloprid affects lipid metabolic process] which results in decreased abundance of Linolenic Acids, in Kidney (PMID 39842396)
- [[imidacloprid co-treated with Cadmium] affects lipid metabolic process] which results in decreased abundance of Linolenic Acids, in Kidney (PMID 39842396)
- [beta-hexachlorocyclohexane affects regulation of fatty acid metabolic process] which results in decreased abundance of Linolenic Acids, in Liver (PMID 28397872)
